Epigenetic regulation of Fgf1 transcription by CRTC1 and memory enhancement.
Epigenetic regulation of Fgf1 transcription by CRTC1 and memory enhancement. Shusaku Uchida, et al. Brain Res Bull. 2018 Jul;141:3-12. PMC6128695, F1

Learning-dependent gene expression program required for memory formation.Activation of L-type voltage-sensitive calcium channel (L-VGCCs) and NMDA receptors (NMDARs) triggers calcium influx and induce calcium-dependent signaling molecules such as calcineurin (CaN) and Ca2+/cal-modulin-dependent protein kinases (CaMKs). Calcium influx also activates cAMP signaling pathway such as protein kinase (PKA) via Ca2+-sensitive adenylate cyclase (ACs). These molecules regulate the activity of transcription modulators (CREB, CBP, HDACs, CRTC1, and MeCP2) via phosphorylation and dephosphorylation. These transcriptional modulators contribute to the control of activity-dependent gene transcription which is required for synaptic plasticity and memory formation. Ac: acetylation: P: phosphorylation; M: DNA methylation.

Text mining of the figure suggests these Homo sapiens genes: CRTC1, NPAS4, ARC, NR4A1, EBP, BDNF, MECP2
Text mining of the figure suggests these Mus musculus genes: ac, Crtc1, Npas4, Arc, Nr4a1, Ebp, Bdnf, Mecp2
